# solavetivol,[reduced NADPH---hemoprotein reductase]:oxygen 2alpha-oxidoreductase
KEGG reaction R09577

Equation:
Solavetivol + [Reduced NADPH---hemoprotein reductase] + Oxygen <=> Solavetivone + [Oxidized NADPH---hemoprotein reductase] + 2 H2O

Compounds:
- H2O (C00001, H2O)
- Oxygen (C00007, O2)
- [Reduced NADPH---hemoprotein reductase] (C03024)
- [Oxidized NADPH---hemoprotein reductase] (C03161)
- Solavetivone (C09737, C15H22O)
- Solavetivol (C19711, C15H24O)

Substrate-product pairs:
- Solavetivone / Solavetivol (RC02077)

Pathways:
- Sesquiterpenoid and triterpenoid biosynthesis (map00909)
- Biosynthesis of secondary metabolites (map01110)

Enzymes:
- premnaspirodiene oxygenase (EC 1.14.14.151)
- Transferred to 1.14.14.151 (EC 1.14.13.121)

Orthologs:
- premnaspirodiene oxygenase (CYP71D55, K15472)

Comment:
- the second step of two-step reaction (see R10073, R09576+R09577)

Cross-references:
- RHEA: 28630
